Organism: Homo sapiens

Receptors in cell-cell communication lists:
- ADAM10 (Disintegrin and metalloproteinase domain-containing protein 10): listed by Cellinker (via LIANA); most lists have ligand and receptor the other way round
- ADAM17 (Disintegrin and metalloproteinase domain-containing protein 17): listed by Cellinker (via LIANA)
- EGFR (Epidermal growth factor receptor): listed by Cellinker (via LIANA)
- GAS6 (Growth arrest-specific protein 6): listed by HPMR (via LIANA); most lists have ligand and receptor the other way round
- IL1RL1 (Interleukin-1 receptor-like 1): listed by Cellinker (via LIANA)
- IL6R (Interleukin-6 receptor subunit alpha): listed by Cellinker (via LIANA)
- KIR2DL5A (Killer cell immunoglobulin-like receptor 2DL5A): listed by Cellinker (via LIANA)
- KIR3DL1 (Killer cell immunoglobulin-like receptor 3DL1): listed by Cellinker (via LIANA)
- PILRA (Paired immunoglobulin-like type 2 receptor alpha): listed by Cellinker (via LIANA)
- PILRB (Paired immunoglobulin-like type 2 receptor beta): listed by Cellinker (via LIANA)
- PTPRF (Receptor-type tyrosine-protein phosphatase F): listed by Cellinker (via LIANA)
- VSIG10L (V-set and immunoglobulin domain-containing protein 10-like): listed by Cellinker (via LIANA)

Ligand: AXL
Protein name: Tyrosine-protein kinase receptor UFO